agarose degradation locus of Streptomyces coelicolor A3(2) (PUL0653)
============================================================

Experimentally studied polysaccharide utilization locus (dbCAN-PUL).
Substrate: agarose
Direction: degradation
Organism: Streptomyces coelicolor A3(2)
Genome: AL645882.2, 3831534-3854645
Loci: SCO3471-SCO3487
Evidence: gene deletion mutant and growth assay, complementation study, enzyme activity assay, RNA-Seq, electrophoretic mobility shift assay
PMID: 33889146
CAZyme families: GH117|GH117,GH16_16,GH2,GH50
Paper: LacI-Family Transcriptional Regulator DagR Acts as a Repressor of the Agarolytic Pathway Genes in Streptomyces coelicolor A3(2). 33889146, Front Microbiol. 2021 Apr 6;12:658657. doi: 10.3389/fmicb.2021.658657. eCollection 2021.

Actinobacteria utilize various polysaccharides in the soil as carbon source by degrading them via extracellular hydrolytic enzymes. Agarose, a marine algal polysaccharide composed of D-galactose and 3,6-anhydro-L-galactose (AHG), is one of the carbon sources used by S. coelicolor A3(2). However, little is known about agar hydrolysis in S. coelicolor A3(2), except that the regulation of agar hydrolysis metabolism is strongly inhibited by glucose as in the catabolic pathways of other polysaccharides. In this study, we elucidated the role of DagR in regulating the expression of three agarase genes (dagA, dagB, and dagC) in S. coelicolor A3(2) by developing a dagR-deletion mutant (Deltasco3485). We observed that the Deltasco3485 mutant had increased mRNA level of the agarolytic pathway genes and 1.3-folds higher agarase production than the wild type strain, indicating that the dagR gene encodes a cluster-suited repressor. Electrophoretic mobility shift assay revealed that DagR bound to the upstream regions of the three agarase genes. DNase 1 footprinting analysis demonstrated that a palindromic sequence present in the upstream region of the three agarase genes was essential for DagR-binding. Uniquely, the DNA-binding activity of DagR was inhibited by AHG, one of the final degradation products of agarose. AHG-induced agarase production was not observed in the Deltasco3485 mutant, as opposed to that in the wild type strain. Therefore, DagR acts as a repressor that binds to the promoter region of the agarase genes, inhibits gene expression at the transcriptional level, and is derepressed by AHG. This is the first report on the regulation of gene expression regarding agar metabolism in S. coelicolor A3(2).

Genes in order:

SCO3471, 172-1101 (-): CAZyme, GH16_16
SCO3472, 1455-1718 (-): transcription factor, HTH_8
SCO3473, 2522-3169 (-): putative aldolase
SCO3474, 3208-4209 (-): signal transduction protein, PfkB
SCO3475, 4337-5470 (-): putative isomerase
SCO3476, 5683-6438 (-): putative short-chain dehydrogenase
SCO3477, 6435-7469 (-): putative dehydrogenase
SCO3478, 7466-8500 (-): putative dehydrogenase
SCO3479, 8862-11849 (-): CAZyme, GH2
SCO3480, 11990-13075 (-): putative racemase
SCO3481, 13137-14249 (-): CAZyme, GH117 + GH117
SCO3482, 14276-15157 (-): transporter, TC 3.A.1.1.46
SCO3483, 15169-16116 (-): transporter, TC 3.A.1.1.7
SCO3484, 16152-17462 (-): transporter, TC 3.A.1.1.44
SCO3485, 17644-18693 (-): transcription factor, LacI,DBD-SUPERFAMILY + 0044558
SCO3486, 18855-20333 (+): putative aldehyde dehydrogenase
SCO3487, 20716-23112 (+): CAZyme, GH50